TNFRSF9: innate immunity interactions
Curated in InnateDB. Organism: Homo sapiens.

- TNFRSF4 physically interacts with TNFRSF9 (physical interaction). anti tag coimmunoprecipitation, kidney cell line, PMID 15941918
- TNFRSF9 physically interacts with TRAF2 (physical interaction). anti tag coimmunoprecipitation, kidney cell line, PMID 15941918; two hybrid, PMID 9418902; two hybrid, PMID 9464265; pull down, PMID 9464265
- TNFRSF9 physically interacts with TRAF5 (physical interaction). anti tag coimmunoprecipitation, kidney cell line, PMID 15941918
- TRAF1 physically interacts with TNFRSF9 (physical interaction). anti tag coimmunoprecipitation, kidney cell line, PMID 15941918; pull down, PMID 9464265
- TRAF3 physically interacts with TNFRSF9 (physical interaction). anti tag coimmunoprecipitation, kidney cell line, PMID 15941918; pull down, PMID 9464265
- TRAF4 physically interacts with TNFRSF9 (physical interaction). anti tag coimmunoprecipitation, kidney cell line, PMID 15941918